A KEGG ortholog group

## Functional classification
- KEGG Orthology (KO) > Brite Hierarchies > Protein families: genetic information processing > Transcription machinery
- Transcription machinery > Eukaryotic type > RNA polymerase II system > Mediator complex > Head

This ortholog is mediator of RNA polymerase II transcription subunit 6.
KEGG ortholog K15128
Symbol: MED6

## Genes in model organisms
- Homo sapiens (human): MED6
- Mus musculus (house mouse): Med6
- Drosophila melanogaster (fruit fly): MED6
- Caenorhabditis elegans (nematode): mdt-6
- Saccharomyces cerevisiae (budding yeast): MED6
- Arabidopsis thaliana (thale cress): MED6
- Rattus norvegicus (rat): Med6
- Danio rerio (zebrafish): med6
- Schizosaccharomyces pombe (fission yeast): med6
- Oryza sativa japonica (Japanese rice): 4340496

## References
- Lee YC et al. A transcriptional mediator protein that is required for activation of many RNA polymerase II promoters and is conserved from yeast to humans. Mol Cell Biol 17:4622-32 (1997) PMID:9234719
